Organism: Edwardsiella ictaluri (strain 93-146)

Sub-pathway: glycine from L-threonine
Step 1 of 2: L-threonine 3-dehydrogenase, gene tdh (NT01EI_0074), UniProt C5BB99, EC 1.1.1.103
  L-threonine + NAD(+) = (2S)-2-amino-3-oxobutanoate + NADH + H(+) [RHEA:13161]
  Cofactors: Zn(2+)
  Location: Cytoplasm
  Function: Catalyzes the NAD(+)-dependent oxidation of L-threonine to 2-amino-3-ketobutyrate.
  Evidence for the pathway: by sequence model

Pathway: L-threonine degradation via oxydo-reductase pathway (amino-acid degradation) in Edwardsiella ictaluri (strain 93-146).
